4-o-Galloylbergenin
KEGG compound C17514

Properties:
Formula: C21H20O13
Exact mass: 480.0904
Mol weight: 480.37

Cross-references:
PubChem: 96023859
ChEBI: 81148
KNApSAcK: C00029277
